a nascent peptidoglycan with D,D cross-links (meso-diaminopimelate containing) (cpd31441) in ModelSEED biochemistry

formula C129H201N14O47P2R3, charge -6; SMILES *O[C@@H]1O[C@H](CO)[C@@H](O[C@@H]2O[C@H](CO)[C@@H](O*)[C@H](O)[C@H]2NC(C)=O)[C@H](O[C@H](C)C(=O)N[C@@H](C)C(=O)N[C@H](CCC(=O)N[C@@H](CCC[C@@H]([NH3+])C(=O)[O-])C(=O)N[C@H](C)C(=O)N[C@H](CCC[C@H](NC(=O)CC[C@@H](NC(=O)[C@H](C)NC(=O)[C@@H](C)O[C@@H]2[C@@H](NC(C)=O)[C@@H](OP(=O)([O-])OP(=O)([O-])OC/C=C(/C)CC/C=C(/C)CC/C=C(/C)CC/C=C(/C)CC/C=C(/C)CC/C=C(/C)CC/C=C(/C)CC/C=C(/C)CC/C=C(\C)CC/C=C(\C)CCC=C(C)C)O[C@H](CO)[C@H]2O[C@@H]2O[C@H](CO)[C@@H](O*)[C@H](O)[C@H]2NC(C)=O)C(=O)[O-])C(=O)N[C@H](C)C(=O)[O-])C(=O)[O-])C(=O)[O-])[C@H]1NC(C)=O

MetaCyc CPD-17932

Formed in:
- CPD-17927 + CPD-17931 <=> D-Alanine + a nascent peptidoglycan with D,D cross-links (meso-diaminopimelate containing) (rxn42215)
Consumed in:
- a nascent peptidoglycan with D,D cross-links (meso-diaminopimelate containing) <=> H+ + Bactoprenyl diphosphate + a mature peptidoglycan with D,D cross-links (meso-diaminopimelate containing) (rxn43349)